Sele: innate immunity interactions
Curated in InnateDB. Organism: Mus musculus.

- Glg1 physically interacts with Sele (physical interaction). solid phase assay, PMID 11404363
- Nfkb1 interacts with Sele (physical association; Sele dna). chromatin immunoprecipitation assays, monocyte, PMID 15241416
- Nfkb1 physically interacts with Sele (physical interaction; Sele dna). chromatin immunoprecipitation assays, macrophage, ascites, PMID 15241416
- Rela interacts with Sele (physical association; Sele dna). chromatin immunoprecipitation assays, monocyte, PMID 15241416
- Rela physically interacts with Sele (physical interaction; Sele dna). chromatin immunoprecipitation assays, macrophage, ascites, PMID 15241416